Reaction: CPLX0-8057 = PD03576 + glycerol
Not balanced or not checked.
Compounds:
- CPLX0-8057 (MNXM507181; seedM:cpd29172)
- PD03576 (MNXM588843; seedM:cpd29471)
- glycerol (MNXM89612; chebi:17754), C3H8O3, charge 0, SMILES OCC(O)CO

The same reaction in each source database:
- ModelSEED: Glycerol + PD03576 = CPLX0-8057

Names: RXN0-6467.c

Source identifiers: ModelSEED rxn28752
MetaNetX MNXR178490
